An enzyme

## Reaction
Selective cleavage of Arg!Gly bonds in fibrinogen to form fibrin and release fibrinopeptides A and B

Name of this enzyme: thrombin
EC 3.4.21.5
Class: Hydrolases > Acting on peptide bonds (peptidases) > Serine endopeptidases
Also called: fibrinogenase; thrombase; thrombofort; topical; thrombin-C; tropostasin; activated blood-coagulation factor II; blood-coagulation factor IIa; factor IIa; E thrombin; beta-thrombin; gamma-thrombin

## Comment
Formed from prothrombin. More selective than trypsin and plasmin. In peptidase family S1 (trypsin family).

## Orthologs
coagulation factor II (thrombin) (F2, K01313): human F2

## History
EC 3.4.21.5 created 1961 as EC 3.4.4.13, transferred 1972 to EC 3.4.21.5

## References
Baughman DJ. Thrombin assay. Methods Enzymol 19:145-157 (1970)
Magnusson S. Bovine prothrombin and thrombin. Methods Enzymol 19:157-184 (1970)
Miller KD. Horse prothrombin. Methods Enzymol 19:140-145 (1970)
Lundblad RL et al. Thrombin. Methods Enzymol 45:156-76 (1976) PMID:1011989
Mann KG. Prothrombin. Methods Enzymol 45:123-56 (1976) PMID:1011988
Davie EW et al. The role of serine proteases in the blood coagulation cascade. Adv Enzymol Relat Areas Mol Biol 48:277-318 (1979) PMID:367103
Cho K et al. Active-site mapping of bovine and human blood coagulation serine proteases using synthetic peptide 4-nitroanilide and thio ester substrates. Biochemistry 23:644-50 (1984) PMID:6370301
MacGillivray RT and Davie EW. Characterization of bovine prothrombin mRNA and its translation product. Biochemistry 23:1626-34 (1984) PMID:6326805
